Hes1: innate immunity interactions
Curated in InnateDB. Organism: Mus musculus.

Hes1 physically interacts with Chuk (physical interaction; Hes1 dna). chromatin immunoprecipitation assays, fibroblast, fibroblast cell line, PMID 15536134
Hes1 physically interacts with Hdac1 (physical interaction; Hes1 dna). chromatin immunoprecipitation assays, fibroblast, fibroblast cell line, PMID 15536134
Hes1 physically interacts with Hdac5 (physical interaction; Hes1 dna). chromatin immunoprecipitation assays, fibroblast, fibroblast cell line, PMID 15536134
Ikbkb physically interacts with Hes1 (physical interaction; Hes1 dna). chromatin immunoprecipitation assays, fibroblast, fibroblast cell line, PMID 15536134
Nfkbia physically interacts with Hes1 (physical interaction; Hes1 dna). chromatin immunoprecipitation assays, fibroblast, fibroblast cell line, PMID 15536134
Rela physically interacts with Hes1 (physical interaction; Hes1 dna). chromatin immunoprecipitation assays, fibroblast, fibroblast cell line, PMID 15536134
Rxra interacts with Hes1 (physical association; Hes1 dna). chromatin immunoprecipitation assays, macrophage, bone marrow, PMID 17074929
Trp63 interacts with Hes1 (transcriptional regulation; Hes1 dna). chromatin immunoprecipitation assays, keratinocyte, PMID 16618808